Basket cell dichotomy in microcircuit function
Basket cell dichotomy in microcircuit function. Caren Armstrong, et al. J Physiol. 2012 Feb 15;590(Pt 4):683-694. PMC3381302, F1

As described in the text, CCK BCs and PV BCs both target the perisomatic region of postsynaptic principal cells, but the distribution of CCK BC synapses is somewhat shifted toward the proximal dendrite, indicating a slight domain specificity. PV BCs (shown in green) have a fast spiking firing pattern (left, green inset) and are primarily activated by feedforward glutamatergic input (blue inputs) with high temporal fidelity while CCK BCs (shown in yellow) have regular spiking firing patterns (right, yellow inset) and because of their intrinsic proclivity for temporal summation are best activated by convergent feedforward and feedback (purple) glutamatergic input. PV BCs and CCK BCs are active at different phases of the theta cycle (upper right grey inset). CCK BCs express M1 (orange oval) and M3 (green oval) muscarinic acetylcholine (mACh) receptors as well as α7 or α4 nicotinic acetylcholine receptors (nACh, maroon pentagon) and 5HT3 receptors (dark blue rectangle). 5HT input (red input) can also affect 5HT1B receptors (pink rectangle) on CA1 pyramidal cell boutons to decrease feedforward excitation of CCK BCs. PV BCs express M1 receptors, extrasynaptic α1-containing GABAA receptors (light blue ovals) and CCK2 receptors (orange lines) coupled to a Gi/opathway resulting in the opening of TRP channels (dark blue ovals) – non-selective cation channels that depolarize the cell (also see ). At the same time, CCK2 receptors on pyramidal cells (orange lines, right circular inset) are coupled to Gq proteins which activate a molecular cascade leading to the synthesis of endocannabinoids (small black octagons). Endocannabinoids synthesized in response to this or other signals travel in a retrograde fashion to the CB1 receptors (green lines) on presynaptic CCK BC terminals to suppress release of GABA (small orange circles). As noted in the text, CCK BCs utilise N-type Ca2+ channels (light blue circles) located at a distance from the GABA release sites, express more GAD65 (grey rounded rectangle) than GAD 67, couple to mainly α2 subunit-containing GABAA receptors (grey oval), and express α oestrogen receptors (brown rectangle) and GABAB receptors (pink star) presynaptically. PV BC synapses (left circular inset) contain abundant GAD65 and GAD67 (tan rounded rectangle) and the GABA transporter GAT1 (blue rounded square), utilise P/Q-type Ca2+ channels (pink circle) located close to GABA release sites, and express μ opioid receptors (yellow oval) and M2 mACh receptors (brown oval), both of which inhibit release. PV BCs couple with mainly α1 subunit-containing GABAA receptors, and their inputs are modulated by the hyperpolarization-activated chloride channel, ClC-2 (green cylinders). Unitary responses in pyramidal cells (purple traces in blue insets, bottom) upon PV BC stimulation (green action potentials) are highly synchronous while responses to CCK BC stimulation (yellow action potentials) exhibit asynchronous release. Electrophysiological traces adapted by permission from Journal of Neuroscience; Lee SY, Földy C, Szabadics J & Soltesz I (2011). Cell-type-specific CCK2 receptor signalling underlies the cholecystokinin-mediated selective excitation of hippocampal parvalbumin-positive fast-spiking basket cells. J Neurosci31,10993–11002, copyright 2011.
